auriculasin
Rattus norvegicus, Comparative Toxicogenomics Database, MeSH C516713

Effects on cell and tissue processes:
- auriculasin inhibits the reaction [VEGFA protein results in increased branching involved in blood vessel morphogenesis], in Aorta, Microvessels (PMID 30236598)
